Organism: Homo sapiens

Regulation collected from pathway and interaction resources:
- AR (Androgen receptor) regulates transcription of [this gene product] [HTRIdb; PMID 20610535]
- TP63 (Tumor protein 63) induces transcription of [this gene product] [HTRI, HTRIdb, DoRothEA confidence D; PMID 17521434]

Intercellular roles and location: cell surface, plasma membrane, receptor, transmembrane, transporter

Target: SLC38A4
Identifier: Q969I6
Protein name: Sodium-coupled neutral amino acid transporter 4